Pathway figure: Proposed mechanism by which the AMPK signalling pathway regulates BP in the NTS of rats with fructose-induced hypertension
Paper: Resveratrol decreases fructose-induced oxidative stress, mediated by NADPH oxidase via an AMPK-dependent mechanism. Pei-Wen Cheng, et al. Br J Pharmacol. 2014 Jun;171(11):2739-2750. PMC4243851, Figure 6
Possible Homo sapiens genes, matched automatically to the figure's text: NOX1, CYBB, NCF2, CYBA, AKT1, NOS1, SOD2, AKT2, NCF4, NOX5, NCF1, AKT3, NOX3, RAC1, DUOX1, NOX4, DUOX2

Caption: The proposed mechanism by which the AMPK signalling pathway regulates BP in the NTS of rats with fructose-induced hypertension. Treatment with an AMPK activator (resveratrol) demonstrated that AMPK acts as an important regulator of BP through NADPH oxidase activity. AMPK decreased BP, decreased the generation of ROS, and enhanced the activity of the Akt-nNOS pathway by down-regulating NADPH oxidase levels and up-regulating SOD2 levels in the NTS of rats with oxidative stress-induced hypertension.
